# ASIC1
Organism: Homo sapiens

Complexes listed under this subunit:
ASIC1 x3 [PDB; PDB:6l6n, PDB:6l6i, PDB:7cfs]